Membrane Lipid Metabolism in Yersinia pestis CO92
Subsystem of iPC815, a genome-scale metabolic model of Yersinia pestis CO92. It holds 41 reactions and 12 genes.

1. Acyl-CoA dehydrogenase (octadecanoyl-CoA) (ACOAD8f)
   FAD + Stearoyl-CoA (n-C18:0CoA) ⇌ FADH2 + Trans-Octadec-2-enoyl-CoA  (cytosol)
   Genes: fadE
   Rhea 40846, 47240; MetaNetX MNXR95317

2. 3-hydroxyacyl-CoA dehydratase (3-hydroxyoctadecanoyl-CoA) (ECOAH8), EC 4.2.1.134, 4.2.1.17
   (S)-3-Hydroxyoctadecanoyl-CoA ⇌ H2O + Trans-Octadec-2-enoyl-CoA  (cytosol)
   Genes: fadB
   MetaNetX MNXR97893

3. 3-hydroxyacyl-CoA dehydratase (3-hydroxybutanoyl-CoA) (ECOAH1), EC 4.2.1.150, 4.2.1.17, 4.2.1.55
   (S)-3-Hydroxybutanoyl-CoA ⇌ Crotonoyl-CoA + H2O  (cytosol)
   Genes: fadB
   Rhea 26559, 26558; KEGG R03026; MetaNetX MNXR97883

4. Acyl-CoA dehydrogenase (butanoyl-CoA) (ACOAD1f), EC 1.3.99.3, 1.3.8.1, 1.3.99.-, 1.3.3.6, 1.3.8.7
   Butanoyl-CoA + FAD ⇌ Crotonoyl-CoA + FADH2  (cytosol)
   Genes: fadE
   Rhea 24006, 30733; KEGG R01175; MetaNetX MNXR95302

5. 3-hydroxyacyl-CoA dehydratase (3-hydroxyhexanoyl-CoA) (ECOAH2), EC 4.2.1.17, 4.2.1.74
   (S)-3-Hydroxyhexanoyl-CoA ⇌ H2O + Trans-Hex-2-enoyl-CoA  (cytosol)
   Genes: fadB
   Rhea 30548, 30547; KEGG R04749; MetaNetX MNXR97886

6. Acyl-CoA dehydrogenase (hexanoyl-CoA) (ACOAD2f), EC 1.3.99.3
   FAD + Hexanoyl-CoA (n-C6:0CoA) ⇌ FADH2 + Trans-Hex-2-enoyl-CoA  (cytosol)
   Genes: fadE
   MetaNetX MNXR95303

7. 3-hydroxyacyl-CoA dehydratase (3-hydroxyoctanoyl-CoA) (ECOAH3), EC 4.2.1.17, 4.2.1.74
   (S)-3-Hydroxyoctanoyl-CoA ⇌ H2O + Trans-Oct-2-enoyl-CoA  (cytosol)
   Genes: fadB
   Rhea 31202, 31200; KEGG R04746; MetaNetX MNXR97888

8. Acyl-CoA dehydrogenase (octanoyl-CoA) (ACOAD3f), EC 1.3.99.3, 1.3.99.-, 1.3.3.6, 1.3.8.8, 1.3.8.7
   FAD + Octanoyl-CoA (n-C8:0CoA) ⇌ FADH2 + Trans-Oct-2-enoyl-CoA  (cytosol)
   Genes: fadE
   Rhea 48182, 30945; KEGG R03777; MetaNetX MNXR95304

9. 3-hydroxyacyl-CoA dehydratase (3-hydroxydecanoyl-CoA) (ECOAH4), EC 4.2.1.17, 4.2.1.74
   (S)-3-Hydroxydecanoyl-CoA ⇌ Trans-Dec-2-enoyl-CoA + H2O  (cytosol)
   Genes: fadB
   Rhea 31193, 31191; KEGG R04744; MetaNetX MNXR97889

10. Acyl-CoA dehydrogenase (decanoyl-CoA) (ACOAD4f), EC 1.3.99.3
   Decanoyl-CoA (n-C10:0CoA) + FAD ⇌ Trans-Dec-2-enoyl-CoA + FADH2  (cytosol)
   Genes: fadE
   MetaNetX MNXR95298

11. 3-hydroxyacyl-CoA dehydratase (3-hydroxydodecanoyl-CoA) (ECOAH5), EC 4.2.1.17, 4.2.1.74
   (S)-3-Hydroxydodecanoyl-CoA ⇌ Trans-Dodec-2-enoyl-CoA + H2O  (cytosol)
   Genes: fadB
   Rhea 31078, 31075; KEGG R04170; MetaNetX MNXR97890

12. Acyl-CoA dehydrogenase (dodecanoyl-CoA) (ACOAD5f), EC 1.3.99.3, 1.3.99.-, 1.3.3.6, 1.3.8.8, 1.3.8.7
   Dodecanoyl-CoA (n-C12:0CoA) + FAD ⇌ Trans-Dodec-2-enoyl-CoA + FADH2  (cytosol)
   Genes: fadE
   Rhea 47298, 47296; KEGG R03857; MetaNetX MNXR95299

13. 3-hydroxyacyl-CoA dehydratase (3-hydroxytetradecanoyl-CoA) (ECOAH6), EC 4.2.1.17, 4.2.1.74
   (S)-3-Hydroxytetradecanoyl-CoA ⇌ H2O + Trans-Tetradec-2-enoyl-CoA  (cytosol)
   Genes: fadB
   Rhea 31173, 31171; KEGG R04740; MetaNetX MNXR97891

14. Acyl-CoA dehydrogenase (tetradecanoyl-CoA) (ACOAD6f), EC 1.3.99.3, 1.3.8.9, 1.3.99.-, 1.3.3.6, 1.3.8.8, 1.3.8.7
   FAD + Tetradecanoyl-CoA (n-C14:0CoA) ⇌ FADH2 + Trans-Tetradec-2-enoyl-CoA  (cytosol)
   Genes: fadE
   Rhea 28361, 28358; KEGG R03990; MetaNetX MNXR95300

15. 3-hydroxyacyl-CoA dehydratase (3-hydroxyhexadecanoyl-CoA) (ECOAH7), EC 4.2.1.17, 4.2.1.74
   (S)-3-Hydroxyhexadecanoyl-CoA ⇌ H2O + Trans-Hexadec-2-enoyl-CoA  (cytosol)
   Genes: fadB
   Rhea 31163, 31166; KEGG R04738; MetaNetX MNXR97892

16. Acyl-CoA dehydrogenase (hexadecanoyl-CoA) (ACOAD7f), EC 1.3.99.3, 1.3.8.9, 1.3.99.-, 1.3.3.6, 1.3.8.8, 1.3.8.7
   FAD + Palmitoyl-CoA (n-C16:0CoA) ⇌ FADH2 + Trans-Hexadec-2-enoyl-CoA  (cytosol)
   Genes: fadE
   Rhea 43449, 30748; KEGG R01279; MetaNetX MNXR95301

17. 3-hydroxyacyl-CoA dehydrogenase (acetoacetyl-CoA) (HACD1i), EC 1.1.1.35
   (S)-3-Hydroxybutanoyl-CoA + NAD+ → Acetoacetyl-CoA + H+ + NADH  (cytosol)
   Genes: fadB
   Rhea 30801, 30802; KEGG R01975; MetaNetX MNXR100541

18. 3-ketoacyl-CoA thiolase (KAT1), EC 2.3.1.9
   Acetoacetyl-CoA + CoA → 2 Acetyl-CoA  (cytosol)
   Genes: fadA
   Rhea 21038, 21037; KEGG R00238; MetaNetX MNXR95194

19. Acetyl-CoA carboxylase (ACCOAC), EC 6.4.1.2
   Acetyl-CoA + ATP + Bicarbonate → ADP + H+ + Malonyl CoA + Phosphate  (cytosol)
   Genes: accA and accD and accB and accC
   Rhea 11308, 11311; KEGG R00742; MetaNetX MNXR95219

20. Malonyl-CoA-ACP transacylase (MCOATA), EC 2.3.1.85, 2.3.1.86, 2.3.1.0, 2.3.1.39, 2.3.1.-
   Acyl carrier protein + Malonyl CoA ⇌ CoA + Malonyl-[acyl-carrier protein]  (cytosol)
   Genes: acpP and fabD
   KEGG R01626; MetaNetX MNXR101421

21. Beta-ketoacyl-ACP synthase (KAS14), EC 2.3.1.180, 2.3.1.85, 2.3.1.86, 2.3.1.179, 2.3.1.-, 2.3.1.41
   Acetyl-ACP + H+ + Malonyl-[acyl-carrier protein] → Acyl carrier protein + Acetoacetyl-ACP + CO2  (cytosol)
   Genes: fabB or fabF
   KEGG R04355; MetaNetX MNXR100912

22. Acetyl-CoA ACP transacylase (ACOATA), EC 2.3.1.180, 2.3.1.85, 2.3.1.86, 2.3.1.179, 2.3.1.-, 2.3.1.38, 2.3.1.41
   Acyl carrier protein + Acetyl-CoA ⇌ Acetyl-ACP + CoA  (cytosol)
   Genes: acpP and YPO_RS08980
   KEGG R01624; MetaNetX MNXR95376

23. Beta-ketoacyl-ACP synthase (2) (KAS15), EC 2.3.1.180
   Acetyl-CoA + H+ + Malonyl-[acyl-carrier protein] → Acetoacetyl-ACP + CO2 + CoA  (cytosol)
   Genes: YPO_RS08980
   KEGG R10707; MetaNetX MNXR100913

24. Malonyl-ACP decarboxylase (MACPD), EC 4.1.1.87
   H+ + Malonyl-[acyl-carrier protein] → Acetyl-ACP + CO2  (cytosol)
   Genes: fabB
   KEGG R09482; MetaNetX MNXR101327

25. 3-hydroxyacyl-CoA dehydrogenase (3-oxohexanoyl-CoA) (HACD2i), EC 1.1.1.35, 1.1.1.211
   (S)-3-Hydroxyhexanoyl-CoA + NAD+ → 3-Oxohexanoyl-CoA + H+ + NADH  (cytosol)
   Genes: fadB
   Rhea 31145, 31144; KEGG R04748; MetaNetX MNXR100543

26. 3-ketoacyl-CoA thiolase (ACACT11)
   3-Oxohexanoyl-CoA + CoA → Acetyl-CoA + Butanoyl-CoA  (cytosol)
   Genes: fadA

27. 3-hydroxyacyl-CoA dehydrogenase (3-oxooctanoyl-CoA) (HACD3i), EC 1.1.1.35, 1.1.1.211
   (S)-3-Hydroxyoctanoyl-CoA + NAD+ → 3-Oxooctanoyl-CoA + H+ + NADH  (cytosol)
   Genes: fadB
   Rhea 31196, 31198; KEGG R04745; MetaNetX MNXR100544

28. 3-ketoacyl-CoA thiolase (ACACT8)
   3-Oxooctanoyl-CoA + CoA → Acetyl-CoA + Hexanoyl-CoA (n-C6:0CoA)  (cytosol)
   Genes: fadA

29. 3-hydroxyacyl-CoA dehydrogenase (3-oxodecanoyl-CoA) (HACD4i), EC 1.1.1.35, 1.1.1.211
   (S)-3-Hydroxydecanoyl-CoA + NAD+ → 3-Oxodecanoyl-CoA + H+ + NADH  (cytosol)
   Genes: fadB
   Rhea 31190, 31187; KEGG R04743; MetaNetX MNXR100545

30. 3-ketoacyl-CoA thiolase (ACACT13)
   3-Oxodecanoyl-CoA + CoA → Acetyl-CoA + Octanoyl-CoA (n-C8:0CoA)  (cytosol)
   Genes: fadA

31. 3-hydroxyacyl-CoA dehydrogenase (3-oxododecanoyl-CoA) (HACD5i), EC 1.1.1.35, 1.1.1.211
   (S)-3-Hydroxydodecanoyl-CoA + NAD+ → 3-Oxododecanoyl-CoA + H+ + NADH  (cytosol)
   Genes: fadB
   Rhea 31182, 31181; KEGG R04741; MetaNetX MNXR100546

32. 3-ketoacyl-CoA thiolase (ACACT10)
   3-Oxododecanoyl-CoA + CoA → Acetyl-CoA + Decanoyl-CoA (n-C10:0CoA)  (cytosol)
   Genes: fadA

33. 3-hydroxyacyl-CoA dehydrogenase (3-oxotetradecanoyl-CoA) (HACD6i), EC 1.1.1.35, 1.1.1.211
   (S)-3-Hydroxytetradecanoyl-CoA + NAD+ → 3-Oxotetradecanoyl-CoA + H+ + NADH  (cytosol)
   Genes: fadB
   Rhea 31169, 31167; KEGG R04739; MetaNetX MNXR100547

34. 3-ketoacyl-CoA thiolase (ACACT9)
   3-Oxotetradecanoyl-CoA + CoA → Acetyl-CoA + Dodecanoyl-CoA (n-C12:0CoA)  (cytosol)
   Genes: fadA

35. 3-hydroxyacyl-CoA dehydrogenase (3-oxohexadecanoyl-CoA) (HACD7i), EC 1.1.1.35, 1.1.1.211
   (S)-3-Hydroxyhexadecanoyl-CoA + NAD+ → 3-Oxohexadecanoyl-CoA + H+ + NADH  (cytosol)
   Genes: fadB
   Rhea 31161, 31160; KEGG R04737; MetaNetX MNXR100548

36. 3-ketoacyl-CoA thiolase (ACACT12)
   3-Oxohexadecanoyl-CoA + CoA → Acetyl-CoA + Tetradecanoyl-CoA (n-C14:0CoA)  (cytosol)
   Genes: fadA

37. 3-hydroxyacyl-CoA dehydrogenase (3-oxooctadecanoyl-CoA) (HACD8i), EC 1.1.1.35
   (S)-3-Hydroxyoctadecanoyl-CoA + NAD+ → 3-Oxooctadecanoyl-CoA + H+ + NADH  (cytosol)
   Genes: fadB
   MetaNetX MNXR100549

38. Acetyl-CoA acyltransferase (hexadecanoyl-CoA), (r) (ACACT8r)
   3-Oxooctadecanoyl-CoA + CoA → Acetyl-CoA + Palmitoyl-CoA (n-C16:0CoA)  (cytosol)
   Genes: fadA
   Rhea 35282, 35280; MetaNetX MNXR95204

39. 3-cis-2-trans-enoyl-CoA isomerase (CTECOAI7), EC 5.3.3.8
   Hexadecenoyl-CoA (n-C16:1CoA) → Trans-Hexadec-2-enoyl-CoA  (cytosol)
   Genes: fadB
   MetaNetX MNXR96941

40. 3-cis-2-trans-enoyl-CoA isomerase (CTECOAI8), EC 5.3.3.8
   Octadecenoyl-CoA (n-C18:1CoA) → Trans-Octadec-2-enoyl-CoA  (cytosol)
   Genes: fadB
   MetaNetX MNXR96942

41. 3-cis-2-trans-enoyl-CoA isomerase (CTECOAI6), EC 5.3.3.8
   Tetradecenoyl-CoA (n-C14:1CoA) → Trans-Tetradec-2-enoyl-CoA  (cytosol)
   Genes: fadB
   MetaNetX MNXR96940

Genes: accA, accD, accB, accC, fadE, acpP, YPO_RS08980, fadB, fabB, fabF, fadA, fabD